Overall scheme of key genetic and epigenetic events in colorectal tumorigenesis
Epigenetic Changes (Aberrant DNA Methylation) in Colorectal Neoplasia. Young S. Kim, et al. Gut Liver. 2007 Jun;1(1):1-11. PMC2871659, F1

Overall scheme of key genetic and epigenetic events in colorectal tumorigenesis. Both genetic and epigenetic changes play important roles in colorectal tumorigenesis. Genetic changes may be broadly classified into two categories; chromosomal instability (CIN) and microsatellite instability (MSI). Although about 80% of tumors exhibit chromosomal instability, stability of microsatellite DNA and involves chromosomal aberrations such as loss of heterozygosity. The typical genetic events associated with tumors in this pathway are shown. MSI is found in most cases of hereditary non-polyposis colorectal cancer and in 15% of sporadic tumors. This pathway involves inactivation of DNA mismatch repair genes caused by promoter hypermethylation of hMLH1 followed by mutations in the microsatellite sequences of the genes important in tumor progression such as TGFβ RII and BAX. MSI is a late event in colorectal tumorigenesis and chromosomal aberrations are rare in MSI tumors. There are two major epigenetic aberrations that occur during colorectal tumorigenesis, global DNA hypomethylation and region specific or promoter hypermethylation of CpG islands (CGI). Global DNA hypomethylation occurs early in colorectal tumorigenesis (aberrant crypt foci/hyperplastic polyps) and remains at constant levels during tumor progression. It is frequently associated with chromosomal instability. CGI promoter hypermethylation also occurs early in colorectal tumorigenesis, but the propensity of methylation increases with tumor progression. In addition, different frequencies and patterns of promoter methylation of specific genes are observed during tumor initiation and progression. CGI promoter hypermethylation is frequently associated with BRAF mutation and MSI.

Automatic matches of the figure's words to Homo sapiens gene names (unchecked): MT-CO2, APC, CTNNB1, BRAF, BAX, MLH1
